Pathway: siroheme biosynthesis
Organism: Yersinia pseudotuberculosis serotype I (strain IP32953)

Class: Porphyrin-containing compound metabolism

Sub-pathway: precorrin-2 from uroporphyrinogen III
Step 1 of 1: Siroheme synthase 1, gene cysG1 (YPTB0764), UniProt Q66EC9, EC 2.1.1.107, 1.3.1.76, 4.99.1.4
  uroporphyrinogen III + 2 S-adenosyl-L-methionine = precorrin-2 + 2 S-adenosyl-L-homocysteine + H(+) [RHEA:32459]
  precorrin-2 + NAD(+) = sirohydrochlorin + NADH + 2 H(+) [RHEA:15613]
  siroheme + 2 H(+) = sirohydrochlorin + Fe(2+) [RHEA:24360]
  Function: Multifunctional enzyme that catalyzes the SAM-dependent methylations of uroporphyrinogen III at position C-2 and C-7 to form precorrin-2 via precorrin-1. Then it catalyzes the NAD-dependent ring dehydrogenation of precorrin-2 to yield sirohydrochlorin. Finally, it catalyzes the ferrochelation of sirohydrochlorin to yield siroheme.
  Evidence for the pathway: by sequence model
Step 1 of 1: Siroheme synthase 2, gene cysG2 (YPTB3743), UniProt Q664M6, EC 2.1.1.107, 1.3.1.76, 4.99.1.4
  uroporphyrinogen III + 2 S-adenosyl-L-methionine = precorrin-2 + 2 S-adenosyl-L-homocysteine + H(+) [RHEA:32459]
  precorrin-2 + NAD(+) = sirohydrochlorin + NADH + 2 H(+) [RHEA:15613]
  siroheme + 2 H(+) = sirohydrochlorin + Fe(2+) [RHEA:24360]
  Evidence for the pathway: by sequence model

Sub-pathway: sirohydrochlorin from precorrin-2
Step 1 of 1: Siroheme synthase 1, gene cysG1 (YPTB0764), UniProt Q66EC9, EC 2.1.1.107, 1.3.1.76, 4.99.1.4
  uroporphyrinogen III + 2 S-adenosyl-L-methionine = precorrin-2 + 2 S-adenosyl-L-homocysteine + H(+) [RHEA:32459]
  precorrin-2 + NAD(+) = sirohydrochlorin + NADH + 2 H(+) [RHEA:15613]
  siroheme + 2 H(+) = sirohydrochlorin + Fe(2+) [RHEA:24360]
  Function: Multifunctional enzyme that catalyzes the SAM-dependent methylations of uroporphyrinogen III at position C-2 and C-7 to form precorrin-2 via precorrin-1. Then it catalyzes the NAD-dependent ring dehydrogenation of precorrin-2 to yield sirohydrochlorin. Finally, it catalyzes the ferrochelation of sirohydrochlorin to yield siroheme.
  Evidence for the pathway: by sequence model
Step 1 of 1: Siroheme synthase 2, gene cysG2 (YPTB3743), UniProt Q664M6, EC 2.1.1.107, 1.3.1.76, 4.99.1.4
  uroporphyrinogen III + 2 S-adenosyl-L-methionine = precorrin-2 + 2 S-adenosyl-L-homocysteine + H(+) [RHEA:32459]
  precorrin-2 + NAD(+) = sirohydrochlorin + NADH + 2 H(+) [RHEA:15613]
  siroheme + 2 H(+) = sirohydrochlorin + Fe(2+) [RHEA:24360]
  Evidence for the pathway: by sequence model

Sub-pathway: siroheme from sirohydrochlorin
Step 1 of 1: Siroheme synthase 1, gene cysG1 (YPTB0764), UniProt Q66EC9, EC 2.1.1.107, 1.3.1.76, 4.99.1.4
  uroporphyrinogen III + 2 S-adenosyl-L-methionine = precorrin-2 + 2 S-adenosyl-L-homocysteine + H(+) [RHEA:32459]
  precorrin-2 + NAD(+) = sirohydrochlorin + NADH + 2 H(+) [RHEA:15613]
  siroheme + 2 H(+) = sirohydrochlorin + Fe(2+) [RHEA:24360]
  Function: Multifunctional enzyme that catalyzes the SAM-dependent methylations of uroporphyrinogen III at position C-2 and C-7 to form precorrin-2 via precorrin-1. Then it catalyzes the NAD-dependent ring dehydrogenation of precorrin-2 to yield sirohydrochlorin. Finally, it catalyzes the ferrochelation of sirohydrochlorin to yield siroheme.
  Evidence for the pathway: by sequence model
Step 1 of 1: Siroheme synthase 2, gene cysG2 (YPTB3743), UniProt Q664M6, EC 2.1.1.107, 1.3.1.76, 4.99.1.4
  uroporphyrinogen III + 2 S-adenosyl-L-methionine = precorrin-2 + 2 S-adenosyl-L-homocysteine + H(+) [RHEA:32459]
  precorrin-2 + NAD(+) = sirohydrochlorin + NADH + 2 H(+) [RHEA:15613]
  siroheme + 2 H(+) = sirohydrochlorin + Fe(2+) [RHEA:24360]
  Evidence for the pathway: by sequence model
